MNXR164236: reaction in the MetaNetX namespace

Reaction: (R)-coclaurine + NADP(+) = H(+) + NADPH + (4'R)-11'-hydroxy-10'-methoxy-5'-azaspiro[cyclohexane-1,2'-tricyclo[6.3.1.04,12]dodecane]-'(12'),2,5,8',10'-pentaen-4-one
Mass and charge balanced.
Compounds:
- (R)-coclaurine (MNXM114577; chebi:27482), C17H19NO3, charge 0, SMILES COC1=CC2=C(C=C1O)[C@@H](CC1=CC=C(O)C=C1)NCC2
- NADP(+) (MNXM5; chebi:58349), C21H25N7O17P3, charge -3, SMILES NC(=O)C1=CC=C[N+]([C@@H]2O[C@H](COP(=O)([O-])OP(=O)([O-])OC[C@H]3O[C@@H](N4C=NC5=C4N=CN=C5N)[C@H](OP(=O)([O-])[O-])[C@@H]3O)[C@@H](O)[C@H]2O)=C1
- H(+) (MNXM1; mnx:PROTON), H, charge 1, SMILES [H+]
- NADPH (MNXM738702; chebi:57783), C21H26N7O17P3, charge -4, SMILES NC(=O)C1=CN([C@@H]2O[C@H](COP(=O)([O-])OP(=O)([O-])OC[C@H]3O[C@@H](N4C=NC5=C4N=CN=C5N)[C@H](OP(=O)([O-])[O-])[C@@H]3O)[C@@H](O)[C@H]2O)C=CC1
- (4'R)-11'-hydroxy-10'-methoxy-5'-azaspiro[cyclohexane-1,2'-tricyclo[6.3.1.04,12]dodecane]-'(12'),2,5,8',10'-pentaen-4-one (MNXM818764; metacycM:CPD-20728), C17H17NO3, charge 0, SMILES COC1=C(O)C2=C3C(=C1)CCN[C@@H]3CC21C=CC(=O)C=C1

The same reaction in each source database:
- MetaCyc RXN-19231: (R)-coclaurine + NADP+ => (4'R)-11'-hydroxy-10'-methoxy-5'-azaspiro[cyclohexane-1,2'-tricyclo[6.3.1.04,12]dodecane]-'(12'),2,5,8',10'-pentaen-4-one + NADPH + 2 H+
